Activin A
KEGG compound C17813

## Properties
- Sequence: (A chain) Gly Leu Glu Cys Asp Gly Lys Val Asn Ile Cys Cys Lys Lys Gln Phe Phe Val Ser Phe Lys Asp Ile Gly Trp Asn Asp Trp Ile Ile Ala Pro Ser Gly Tyr His Ala Asn Tyr Cys Glu Gly Glu Cys Pro Ser His Ile Ala Gly Thr Ser Gly Ser Ser Leu Ser Phe His Ser Thr Val Ile Asn His Tyr Arg Met Arg Gly His Ser Pro Phe Ala Asn Leu Lys Ser Cys Cys Val Pro Thr Lys Leu Arg Pro Met Ser Met Leu Tyr Tyr Asp Asp Gly Gln Asn Ile Ile Lys Lys Asp Ile Gln Asn Met Ile Val Glu Glu Cys Gly Cys Ser (B chain) Gly Leu Glu Cys Asp Gly Lys Val Asn Ile Cys Cys Lys Lys Gln Phe Phe Val Ser Phe Lys Asp Ile Gly Trp Asn Asp Trp Ile Ile Ala Pro Ser Gly Tyr His Ala Asn Tyr Cys Glu Gly Glu Cys Pro Ser His Ile Ala Gly Thr Ser Gly Ser Ser Leu Ser Phe His Ser Thr Val Ile Asn His Tyr Arg Met Arg Gly His Ser Pro Phe Ala Asn Leu Lys Ser Cys Cys Val Pro Thr Lys Leu Arg Pro Met Ser Met Leu Tyr Tyr Asp Asp Gly Gln Asn Ile Ile Lys Lys Asp Ile Gln Asn Met Ile Val Glu Glu Cys Gly Cys Ser
- Type: Peptide
- Organism: Homo sapiens

## Classification
- Bioactive peptides > Gonadal peptides > Placental peptide

## Comment
- dimer of Inhibin, beta A
- Activin AB
- Activin B

## Cross-references
- PubChem: 103061380
- ChEBI: 81351
